tin protoporphyrin IX
Mus musculus, Comparative Toxicogenomics Database, MeSH C032628

Tin protoporphyrin IX results in decreased activity of protein:
- Casp3 (PMID 14512878)
- Hmox1 (PMID 20709802)

Tin protoporphyrin IX results in decreased expression of protein:
- Il1b, Tnf (PMID 16200597)

Interactions in context:
- tin protoporphyrin IX inhibits the reaction [ADIPOQ protein inhibits the reaction [Iron-Dextran Complex results in increased activity of CASP3 protein]] (PMID 20709802)
- tin protoporphyrin IX inhibits the reaction [ADIPOQ protein results in increased expression of BCL2L1 protein] (PMID 20709802)
- tin protoporphyrin IX promotes the reaction [Iron-Dextran Complex inhibits the reaction [ADIPOQ protein results in increased expression of and results in increased activity of HMOX1 protein]] (PMID 20709802)
- [Methamphetamine co-treated with tin protoporphyrin IX] results in increased cleavage of CASP3 protein (PMID 23933405)
- tin protoporphyrin IX inhibits the reaction [Resveratrol inhibits the reaction [lipopolysaccharide, E coli O55-B5 results in increased expression of CCL5 mRNA]] (PMID 24041027)
- tin protoporphyrin IX inhibits the reaction [Quercetin inhibits the reaction [TGFB1 protein results in increased expression of COL1A1 mRNA]] (PMID 21216973)
- tin protoporphyrin IX inhibits the reaction [COL2A1 protein results in increased expression of IL1B protein] (PMID 16200597)
- tin protoporphyrin IX inhibits the reaction [COL2A1 protein results in increased expression of TNF protein] (PMID 16200597)
- tin protoporphyrin IX inhibits the reaction [COL2A1 protein results in increased expression of VEGFA protein] (PMID 16200597)
- tin protoporphyrin IX inhibits the reaction [Resveratrol inhibits the reaction [lipopolysaccharide, E coli O55-B5 results in decreased expression of COX4I1 protein]] (PMID 24041027)
- tin protoporphyrin IX inhibits the reaction [Resveratrol results in increased expression of COX4I1 protein] (PMID 24041027)
- tin protoporphyrin IX inhibits the reaction [S-nitro-N-acetylpenicillamine results in increased expression of COX4I1 protein] (PMID 24041027)
- [tin protoporphyrin IX co-treated with Hemin] affects the localization of CYP2A5 protein (PMID 22859313)
- [tin protoporphyrin IX co-treated with Hemin] results in increased expression of CYP2A5 mRNA (PMID 22859313)
- [tin protoporphyrin IX co-treated with Hemin] results in increased expression of HMOX1 mRNA (PMID 22859313)
- tin protoporphyrin IX inhibits the reaction [cobaltiprotoporphyrin results in increased expression of HMOX1] (PMID 21198546)
- tin protoporphyrin IX inhibits the reaction [cobaltiprotoporphyrin results in increased expression of HMOX1 mRNA] (PMID 19168058)
- tin protoporphyrin IX inhibits the reaction [corilagin inhibits the reaction [TNFSF11 protein results in decreased expression of HMOX1 protein]] (PMID 35307913)
- tin protoporphyrin IX inhibits the reaction [carnosol inhibits the reaction [IFNG protein results in increased abundance of Nitrites]] (PMID 23942037)
- tin protoporphyrin IX inhibits the reaction [cobaltiprotoporphyrin inhibits the reaction [IFNG protein results in increased abundance of Nitrites]] (PMID 23942037)
- tin protoporphyrin IX inhibits the reaction [[Curcumin co-treated with piperine] inhibits the reaction [IFNG protein results in increased abundance of Nitrites]] (PMID 23942037)
- tin protoporphyrin IX inhibits the reaction [Dimethyl Fumarate inhibits the reaction [IFNG protein results in increased abundance of Nitrites]] (PMID 23942037)
- tin protoporphyrin IX inhibits the reaction [sulforaphane inhibits the reaction [IFNG protein results in increased abundance of Nitrites]] (PMID 23942037)
- tin protoporphyrin IX inhibits the reaction [Plant Extracts inhibits the reaction [lipopolysaccharide, Escherichia coli O111 B4 results in increased secretion of IL1B protein]] (PMID 31029725)
- tin protoporphyrin IX inhibits the reaction [Quercetin inhibits the reaction [Klebsiella O3 lipopolysaccharide results in increased expression of IL1B mRNA]] (PMID 25413579)
- tin protoporphyrin IX inhibits the reaction [Quercetin inhibits the reaction [Klebsiella O3 lipopolysaccharide results in increased expression of IL1B protein]] (PMID 25413579)
- tin protoporphyrin IX inhibits the reaction [Resveratrol inhibits the reaction [lipopolysaccharide, E coli O55-B5 results in increased expression of IL1B mRNA]] (PMID 24041027)
- tin protoporphyrin IX inhibits the reaction [Carbon Monoxide results in increased expression of IL22 mRNA] (PMID 21444764)
- tin protoporphyrin IX inhibits the reaction [manganese chloride promotes the reaction [lipopolysaccharide, Escherichia coli O111 B4 results in increased expression of IL6 mRNA]] (PMID 21963524)
- tin protoporphyrin IX inhibits the reaction [Plant Extracts inhibits the reaction [lipopolysaccharide, Escherichia coli O111 B4 results in increased secretion of IL6 protein]] (PMID 31029725)
- tin protoporphyrin IX inhibits the reaction [Quercetin inhibits the reaction [Klebsiella O3 lipopolysaccharide results in increased expression of IL6 mRNA]] (PMID 25413579)
- tin protoporphyrin IX inhibits the reaction [Quercetin inhibits the reaction [Klebsiella O3 lipopolysaccharide results in increased expression of IL6 protein]] (PMID 25413579)
- tin protoporphyrin IX inhibits the reaction [Quercetin inhibits the reaction [TLR7 protein results in increased expression of IL6 mRNA]] (PMID 26329008)
- tin protoporphyrin IX inhibits the reaction [Resveratrol inhibits the reaction [lipopolysaccharide, E coli O55-B5 results in increased expression of IL6 mRNA]] (PMID 24041027)
- tin protoporphyrin IX inhibits the reaction [fisetin results in decreased expression of MMP2 mRNA] (PMID 30076913)
- tin protoporphyrin IX inhibits the reaction [fisetin results in decreased expression of MMP2 protein] (PMID 30076913)
- tin protoporphyrin IX inhibits the reaction [fisetin results in decreased expression of MMP9 mRNA] (PMID 30076913)
- tin protoporphyrin IX inhibits the reaction [fisetin results in decreased expression of MMP9 protein] (PMID 30076913)
- tin protoporphyrin IX inhibits the reaction [Resveratrol inhibits the reaction [lipopolysaccharide, E coli O55-B5 results in decreased expression of NDUFB8 protein]] (PMID 24041027)
- tin protoporphyrin IX inhibits the reaction [Resveratrol results in increased expression of NDUFB8 protein] (PMID 24041027)
- tin protoporphyrin IX inhibits the reaction [S-nitro-N-acetylpenicillamine results in increased expression of NDUFB8 protein] (PMID 24041027)
- tin protoporphyrin IX inhibits the reaction [3-hydroxyflavone inhibits the reaction [Lipopolysaccharides results in increased activity of NOS2 protein]] (PMID 14563492)
- tin protoporphyrin IX inhibits the reaction [baicalein inhibits the reaction [Lipopolysaccharides results in increased activity of NOS2 protein]] (PMID 14563492)
- tin protoporphyrin IX inhibits the reaction [Cadmium Chloride results in decreased expression of NOS2 protein] (PMID 15220209)
- tin protoporphyrin IX inhibits the reaction [kaempferol inhibits the reaction [Lipopolysaccharides results in increased activity of NOS2 protein]] (PMID 14563492)
- tin protoporphyrin IX inhibits the reaction [Quercetin inhibits the reaction [Lipopolysaccharides results in increased activity of NOS2 protein]] (PMID 14563492)
- tin protoporphyrin IX inhibits the reaction [Resveratrol inhibits the reaction [lipopolysaccharide, E coli O55-B5 results in increased expression of NOS2 mRNA]] (PMID 24041027)
- tin protoporphyrin IX inhibits the reaction [[lipopolysaccharide, E coli O55-B5 co-treated with Resveratrol] results in increased expression of NRF1 mRNA] (PMID 24041027)
- tin protoporphyrin IX inhibits the reaction [Resveratrol results in increased expression of NRF1 mRNA] (PMID 24041027)
- tin protoporphyrin IX inhibits the reaction [S-nitro-N-acetylpenicillamine results in increased expression of NRF1 mRNA] (PMID 24041027)
- tin protoporphyrin IX inhibits the reaction [[lipopolysaccharide, E coli O55-B5 co-treated with Resveratrol] results in increased expression of PPARGC1A mRNA] (PMID 24041027)
- tin protoporphyrin IX inhibits the reaction [Resveratrol results in increased expression of PPARGC1A mRNA] (PMID 24041027)
- tin protoporphyrin IX inhibits the reaction [S-nitro-N-acetylpenicillamine results in increased expression of PPARGC1A mRNA] (PMID 24041027)
- tin protoporphyrin IX inhibits the reaction [3-methylquercetin inhibits the reaction [lipopolysaccharide, E coli O55-B5 results in increased expression of PTGS2 protein]] (PMID 24337631)
- tin protoporphyrin IX inhibits the reaction [[lipopolysaccharide, E coli O55-B5 co-treated with Resveratrol] results in increased expression of TFAM mRNA] (PMID 24041027)
- tin protoporphyrin IX inhibits the reaction [Resveratrol results in increased expression of TFAM mRNA] (PMID 24041027)
- tin protoporphyrin IX inhibits the reaction [S-nitro-N-acetylpenicillamine results in increased expression of TFAM mRNA] (PMID 24041027)
- tin protoporphyrin IX inhibits the reaction [Quercetin inhibits the reaction [TLR7 protein results in increased expression of TNF mRNA]] (PMID 26329008)
- tin protoporphyrin IX inhibits the reaction [manganese chloride promotes the reaction [lipopolysaccharide, Escherichia coli O111 B4 results in increased expression of TNF mRNA]] (PMID 21963524)
- tin protoporphyrin IX inhibits the reaction [manganese chloride promotes the reaction [lipopolysaccharide, Escherichia coli O111 B4 results in increased expression of TNF protein]] (PMID 21963524)
- tin protoporphyrin IX inhibits the reaction [Plant Extracts inhibits the reaction [lipopolysaccharide, Escherichia coli O111 B4 results in increased secretion of TNF protein]] (PMID 31029725)
- tin protoporphyrin IX inhibits the reaction [Quercetin inhibits the reaction [Klebsiella O3 lipopolysaccharide results in increased expression of TNF mRNA]] (PMID 25413579)
- tin protoporphyrin IX inhibits the reaction [Quercetin inhibits the reaction [Klebsiella O3 lipopolysaccharide results in increased expression of TNF protein]] (PMID 25413579)
- tin protoporphyrin IX inhibits the reaction [Resveratrol inhibits the reaction [lipopolysaccharide, E coli O55-B5 results in increased expression of TNF mRNA]] (PMID 24041027)
- tin protoporphyrin IX inhibits the reaction [Resveratrol inhibits the reaction [lipopolysaccharide, E coli O55-B5 results in decreased expression of UQCRC1 protein]] (PMID 24041027)
- tin protoporphyrin IX inhibits the reaction [Resveratrol results in increased expression of UQCRC1 protein] (PMID 24041027)
- tin protoporphyrin IX inhibits the reaction [S-nitro-N-acetylpenicillamine results in increased expression of UQCRC1 protein] (PMID 24041027)
- tin protoporphyrin IX inhibits the reaction [Nicotine results in increased expression of ZFP36 mRNA] (PMID 24095726)

Effects on cell and tissue processes:
- tin protoporphyrin IX inhibits the reaction [cobaltiprotoporphyrin inhibits the reaction [Carboplatin results in increased apoptotic process]], in Kidney (PMID 21198546)
- tin protoporphyrin IX inhibits the reaction [Morphine results in increased apoptotic process], in Mesangial Cells (PMID 14871405)
- tin protoporphyrin IX inhibits the reaction [Quercetin inhibits the reaction [Hydrogen Peroxide results in decreased cell population proliferation]], in Pulmonary Alveoli, Epithelial Cells, Cell Line (PMID 22138401)
- tin protoporphyrin IX inhibits the reaction [macrosphelide B inhibits the reaction [Glutamic Acid results in decreased cellular metabolic process]], in Hippocampus, Neurons, Cell Line, Transformed (PMID 37777167)
- tin protoporphyrin IX inhibits the reaction [Quercetin inhibits the reaction [TGFB1 protein results in increased collagen biosynthetic process]], in NIH 3T3 Cells (PMID 21216973)
- tin protoporphyrin IX inhibits the reaction [sulforaphane inhibits the reaction [macrophage stimulatory lipopeptide 2 results in increased inflammatory response]], in Lung (PMID 30965051)
- tin protoporphyrin IX inhibits the reaction [sulforaphane inhibits the reaction [macrophage stimulatory lipopeptide 2 results in increased leukocyte migration involved in inflammatory response]], in Lung (PMID 30965051)
- tin protoporphyrin IX inhibits the reaction [Resveratrol results in increased mitochondrion organization], in Liver (PMID 24041027)
- tin protoporphyrin IX inhibits the reaction [Resveratrol results in increased mitochondrion organization], in Hepatocytes, Cell Line (PMID 24041027)
- tin protoporphyrin IX inhibits the reaction [S-nitro-N-acetylpenicillamine results in increased mitochondrion organization], in Liver (PMID 24041027)
- tin protoporphyrin IX inhibits the reaction [aureusidin inhibits the reaction [Lipopolysaccharides results in increased nitric oxide biosynthetic process]], in RAW 264.7 Cells (PMID 31790703)
- tin protoporphyrin IX inhibits the reaction [ganoderiol F inhibits the reaction [Lipopolysaccharides results in increased nitric oxide biosynthetic process]], in Macrophages, Cell Line, Tumor (PMID 25239868)
- tin protoporphyrin IX inhibits the reaction [Hemin inhibits the reaction [lipopolysaccharide, E coli O55-B5 results in increased nitric oxide biosynthetic process]], in Macrophages, Cell Line, Transformed (PMID 15316927)
- tin protoporphyrin IX inhibits the reaction [hesperetin inhibits the reaction [lipopolysaccharide, E coli O55-B5 results in increased nitric oxide biosynthetic process]], in Macrophages, Cell Line, Transformed (PMID 15316927)
- tin protoporphyrin IX inhibits the reaction [lucidenic acid N analog inhibits the reaction [Lipopolysaccharides results in increased nitric oxide biosynthetic process]], in Macrophages, Cell Line, Tumor (PMID 25239868)
- tin protoporphyrin IX inhibits the reaction [lucidenic acid P analog inhibits the reaction [Lipopolysaccharides results in increased nitric oxide biosynthetic process]], in Macrophages, Cell Line, Tumor (PMID 25239868)
- tin protoporphyrin IX inhibits the reaction [lucidenic acid Q analog inhibits the reaction [Lipopolysaccharides results in increased nitric oxide biosynthetic process]], in Macrophages, Cell Line, Tumor (PMID 25239868)
- tin protoporphyrin IX inhibits the reaction [naringenin inhibits the reaction [lipopolysaccharide, E coli O55-B5 results in increased nitric oxide biosynthetic process]], in Macrophages, Cell Line, Transformed (PMID 15316927)
- tin protoporphyrin IX inhibits the reaction [Quercetin inhibits the reaction [Lipopolysaccharides results in increased nitric oxide biosynthetic process]], in RAW 264.7 Cells (PMID 24040572)
- tin protoporphyrin IX inhibits the reaction [Quercetin inhibits the reaction [Lipopolysaccharides results in increased nitric oxide biosynthetic process]], in Brain, Microglia, Cell Line, Transformed (PMID 26505893)
- tin protoporphyrin IX inhibits the reaction [Triterpenes analog inhibits the reaction [Lipopolysaccharides results in increased nitric oxide biosynthetic process]], in Macrophages, Cell Line, Tumor (PMID 25239868)
- tin protoporphyrin IX promotes the reaction [Lipopolysaccharides results in increased nitric oxide biosynthetic process], in Brain, Microglia, Cell Line, Transformed (PMID 26505893)
- tin protoporphyrin IX inhibits the reaction [Plant Extracts inhibits the reaction [lipopolysaccharide, Escherichia coli O111 B4 results in increased nitric oxide transport]], in Bone Marrow, Macrophages, Cells, Cultured, Extracellular Space (PMID 31029725)
- tin protoporphyrin IX inhibits the reaction [Plant Extracts inhibits the reaction [[lipopolysaccharide, Escherichia coli O111 B4 results in increased nitric oxide transport] which results in increased secretion of Nitric Oxide]], in Bone Marrow, Macrophages, Cells, Cultured, Extracellular Space (PMID 31029725)
- tin protoporphyrin IX inhibits the reaction [macrosphelide B inhibits the reaction [[Lipopolysaccharides results in increased nitrite transport] which results in increased secretion of Nitrites]], in Microglia, Cell Line, Transformed (PMID 37777167)
- tin protoporphyrin IX inhibits the reaction [Resveratrol results in decreased positive regulation of apoptotic process], in Kidney (PMID 25954969)
- tin protoporphyrin IX inhibits the reaction [Resveratrol results in decreased positive regulation of reactive oxygen species biosynthetic process], in Kidney (PMID 25954969)
